Biosynthesis of A-factor in Streptomyces griseus subsp. griseus NBRC 13350

Organism: Streptomyces griseus subsp. griseus NBRC 13350 (NCBI taxon 455632)
Biosynthetic class: other
Locus: AP009493.1, positions 8273444-8274388
Annotation: completeness unknown, quality questionable.

Compounds
- A-factor: C13H22O4, 242.1518 Da; SMILES CC(C)CCCCC(=O)C1[C@@H](COC1=O)CO; bioactivity: regulatory; database ids pubchem:119102

Genes, in cluster order
- afsA (SGR_6889, BAG23718.1; 314 aa, + strand): A-factor biosynthesis enzyme. predicted role: biosynthetic; domains AfsA

References: PMID 18375553, PMID 18364359, PMID 18310036